Dual Inhibition of PI3K/Akt and mTOR by the Dietary Antioxidant, Delphinidin, Ameliorates Psoriatic Features In Vitro and in an Imiquimod-Induced Psoriasis-Like Disease in Mice
Dual Inhibition of PI3K/Akt and mTOR by the Dietary Antioxidant, Delphinidin, Ameliorates Psoriatic Features In Vitro and in an Imiquimod-Induced Psoriasis-Like Disease in Mice. Jean Christopher Chamcheu, et al. Antioxid Redox Signal. 2017 Jan 10;26(2):49-69. PMC5206770, F10

Schematic illustration of the effect of delphinidin on PI3K/Akt/mTOR signaling. Simultaneously targeting both PI3K/Akt and mTOR has the potential to inhibit both upstream and downstream signaling in the pathway, resulting in decrease in cell and tissue growth, angiogenesis, and normalization of tissue architecture. Delphindin by inhibiting the PI3K/Akt pathway also keeps the mTOR pathway in check and results in inhibition of cell survival and growth. To see this illustration in color, the reader is referred to the web version of this article at www.liebertpub.com/ars

Candidate Homo sapiens genes, from OCR of the figure and alias matching: PTEN, PDK1, TSC2, TSC1, PDK2, RHEB, RICTOR, MTOR, RHO
Candidate Mus musculus genes, from OCR of the figure and alias matching: Pten, Pdk1, Tsc2, Tsc1, ras, Pdk2, Rheb, Rictor, Mtor, Rho
